# GltC2 regulon

Organism: Bacillus clausii KSM-K16
Source: RegPrecise 3
Regulator type: Transcription factor
Regulation mode: activator
Size: 2 genes in 2 operons
Method: comparative genomics reconstruction; positions are relative to the first gene's start codon

Regulated operons:
- gltC2. Site: ATTTTATAATTAAGT at -86 (score 5.3). Genes: gltC2 (ABC3391): Transcriptional activator of glutamate synthase, LysR family.
- gdhA. Site: ACTTAATTATAAAAT at -128 (score 5.3). Genes: gdhA (ABC3392): NADP-specific glutamate dehydrogenase (EC 1.4.1.4).

Biological process: Glutamate metabolism
Effector: Glutamate; 2-oxoglutarate; RocG, glutamate dehydrogenase
Regulator family: LysR
Regulator locus tag: ABC3391
Regulog: GltC2 - Bacillales
